Aurkc (MGI:MGI:1321119)
GO-CAM causal activity model. Organism: Mus musculus.

Annotated activities:
- Aurkc acts causally upstream of or within protein autophosphorylation [direct assay: PMID 9809744]
- Aurkc has protein kinase activity [direct assay: PMID 9809744]
Other statements:
- Aurkc (located in chromosome (part of oocyte; existence starts and ends during meiotic prometaphase I)) [direct assay: PMID 21558374]
- Aurkc (located in chromosome, centromeric region) [direct assay: PMID 12584241]
- Aurkc (located in meiotic spindle midzone (part of oocyte; existence starts and ends during meiotic anaphase I)) [direct assay: PMID 21558374]